# Mutation-inactivated PRKN to Parkin-mediated ubiquitination
KEGG network element N01020, Homo sapiens
Type: Variant

## Definition
UBCH7/8 // PRKN* // alphaSp22

## Steps
1) UBCH7/8 (UBE2L3, UBE2L6) has lost its interaction with PRKN*.
2) PRKN* has lost its interaction with alphaSp22 (SNCA).

## Variants
- 5071v1 (PRKN*)  PRKN mutation

## Genes
- UBE2L3; ubiquitin conjugating enzyme E2 L3 (GeneID 7332)
- UBE2L6; ubiquitin conjugating enzyme E2 L6 (GeneID 9246)
- PRKN; parkin RBR E3 ubiquitin protein ligase (GeneID 5071)
- SNCA; synuclein alpha (GeneID 6622)

## Network maps
- Parkinson disease (nt06463)
- Pathways of neurodegeneration (nt06466)

## Pathways
- Parkinson disease (hsa05012)

## Diseases
- Parkinson disease (H00057)

## References
- Shimura H et al. Ubiquitination of a new form of alpha-synuclein by parkin from human brain: implications for Parkinson's disease. Science 293:263-9 (2001) doi:10.1126/science.1060627
- Dev KK et al. Part I: parkin-associated proteins and Parkinson's disease. Neuropharmacology 45:1-13 (2003) doi:10.1016/s0028-3908(02)00337-4
